Pathway figure: IGF-1R downstream signaling
Paper: Insulin-Like Growth Factor (IGF) Pathway Targeting in Cancer: Role of the IGF Axis and Opportunities for Future Combination Studies. Aaron Simpson, et al. Target Oncol. 2017;12(5):571-597. PMC5610669, F2
Automatic matches of the figure's words to Homo sapiens gene names (unchecked): IGF1, IGF1R, INSR, IRS1, PDK1, GRB2, PTEN, TSC2, TSC1, BAD

Caption: IGF-1R downstream signaling. Ligand binding to IGF-1R or IGF-1R/INSR hybrid receptors leads to phosphorylation of tyrosines that create binding sites for docking proteins including IRS 1–6 and Shc. Recruitment of IRS and Shc activates signaling via the PI3K/Akt and Ras/Raf/MAPK pathways, which regulate cellular proliferation, survival, migration, and metabolism. In addition to these pathways, interactions between IGF-1R and integrins, via scaffolding with RACK1 and FAK proteins, regulate cellular adhesion and motility []. Blue arrows indicate activation. Red arrows indicate inhibition. P indicates major sites of phosphorylation. Akt protein kinase B, ERK extracellular-signal-regulated kinase, IGF-1R type 1 insulin-like growth factor receptor, INSR insulin receptor, IRS INSR substrate, MAPK mitogen-activated protein kinase, MEK mitogen-activated protein kinase/Erk kinase, mTORC1 mammalian target of rapamycin complex 1, PI3K phosphatidylinositol-3-kinase, PTEN phosphatase and tensin homolog, Shc Src homology and collagen domain protein
